Vgll1 (MGI:MGI:2655768)
GO-CAM causal activity model. Organism: Mus musculus.

Annotated activities:
- Vgll1 has protein binding; input Tead1 [PMID 17689488]